CPNE6: innate immunity interactions
Curated in InnateDB. Organism: Homo sapiens.

CPNE6 interacts with EGR1 (physical association; CPNE6 dna). chromatin immunoprecipitation assay, prostate cancer cell line, PMID 19032775